Chlorodiphenyl (54% Chlorine)
Blarina brevicauda, Comparative Toxicogenomics Database, MeSH D020111

Interactions in context:
- [aroclor 1242 co-treated with Chlorodiphenyl (54% Chlorine)] results in increased expression of and results in increased activity of CYP1A protein (PMID 15352474)
